Reaction: [amino-group carrier protein]-C-terminal-L-glutamate (MNXM1091287) + L-2-aminoadipate (MNXM1368894) + ATP (MNXM3) = [amino-group carrier protein]-C-terminal-N-(1,4-dicarboxybutan-1-yl)-L-glutamine (MNXM1091288) + ADP (MNXM40333) + phosphate (MNXM9)
Not balanced or not checked.

The same reaction in each source database:
- Rhea: [amino-group carrier protein]-C-terminal-L-glutamate + L-2-aminoadipate + ATP = [amino-group carrier protein]-C-terminal-N-(1,4-dicarboxybutan-1-yl)-L-glutamine + ADP + phosphate + H(+)

Names: [amino-group carrier protein]--L-2-aminoadipate ligase
EC numbers: 6.3.2.43 ([amino-group carrier protein]--L-2-aminoadipate ligase)
Source identifiers: Rhea 41940
MetaNetX MNXR168092
